MNXR192084: 3-aci-Nitropropanoate:oxygen oxidoreductase

Reaction: nitrite (MNXM107) + 3-oxopropanoate (MNXM1368841) + H(+) (MNXM1) + H2O2 (MNXM732620) = 3-nitropropanoate (MNXM1364455) + O2 (MNXM735438) + H2O (WATER)
Mass and charge balanced.
EC numbers: 1.7.3.5 (3-aci-nitropropanoate oxidase)

The same reaction in each source database:
- ModelSEED rxn01175 (3-aci-Nitropropanoate:oxygen oxidoreductase; 3-aci-nitropropanoate oxidase; 3-aci-nitropropanoate:oxygen oxidoreductase; R01609; propionate-3-nitronate oxidase): H2O2 + Nitrite + 3-Oxopropanoate = H2O + O2 + H+ + 3-aci-Nitropropanoate
